LINC02234 (Homo sapiens): relations recorded in Comparative Toxicogenomics Database

LINC02234 is affected by S-(1,2-dichlorovinyl)-L-cysteine [PMID 35811015]; lipopolysaccharide [PMID 35811015]; sodium arsenite [PMID 34032870].